Organism: Saccharomyces cerevisiae S288C
Source: Gene Ontology annotations (SGD)

Targets (1):
- NFS1 (S000000522), cysteine desulfurase: target of aminopeptidase activity, direct assay, PMID 19720832; target of aminopeptidase activity, mutant phenotype, PMID 19720832

Protein: ICP55
Regulator gene: S000000880, aminopeptidase
